ETFBKMT: pathway-derived functional interactions
Reactome functional interaction network. Organism: Homo sapiens.

- ETFBKMT acts on [catalysis] ETFB.